Reaction: Geranylgeranyl diphosphate <-> syn-Copalyl diphosphate (SABIO-RK)
Pathways: Biosynthesis of secondary metabolites; Diterpenoid biosynthesis
KEGG Reaction: R06312